orthanilate degradation

Organisms with evidence: Paenibacillus sp. JJ-1b, Comamonas testosteroni CNB-1, Pseudomonas putida, Pseudomonas fluorescens, Pseudomonas sp. AP3
Source: MetaCyc
The source copy stores no step order; order and directions below are inferred from shared metabolites.

Identifier: 2ASDEG-PWY
Synonyms: orthanilate degradation,2-aminobenzenesulfonate desulfonation
Pathway class: Aromatic Compound Degradation
Expected taxonomic range: Pseudomonadota

Steps:
1. orthanilate + NADH + oxygen + 2 H+ => 3-sulfocatechol + ammonium + NAD+ (EC 1.14.12.14; 2ASDOSALCAL-RXN)
   enzyme: 2-aminobenzenesulfonate,NADH:oxygen oxidoreductase (2,3-hydroxylating, ammonia-forming), gene not recorded (protein orthanilate dioxygenase system, reductase component + orthanilate dioxygenase system, oxygenase component)
2. 3-sulfocatechol + oxygen => (2Z,4E)-2-hydroxy-6-oxo-6-sulfonatohexa-2,4-dienoate + H+ (EC 1.13.11.-; 3SC23OALCAL-RXN)
   enzyme: 3-sulfocatechol 2,3-dioxygenase, gene not recorded
3. (2Z,4E)-2-hydroxy-6-oxo-6-sulfonatohexa-2,4-dienoate + H2O => (2Z,4E)-2-hydroxyhexa-2,4-dienedioate + sulfite + 2 H+ (3SC23OSPON-RXN; spontaneous)
4. (2Z,4E)-2-hydroxyhexa-2,4-dienedioate <=> (3E)-2-oxohex-3-enedioate (EC 5.3.2.6; RXN-8529)
   enzyme: 4-oxalocrotonate tautomerase [Paenibacillus sp. JJ-1b], encoded by praC (C4TP07)
   enzyme: 2-hydroxymuconate tautomerase [Comamonas testosteroni], encoded by cnbG (Q38M36)
   enzyme: 2-hydroxymuconate tautomerase [Pseudomonas putida], encoded by xylH (Q01468)
   enzyme: 4-oxalocrotonate tautomerase, gene not recorded (protein 4-oxalocrotonate tautomerase subunit); inhibited by tiron, 2-oxopent-4-enoate, p-chloromercuribenzoate, iodoacetate, 2-oxovalerate, Zn2+, Mg2+, oxaloacetate, Ca2+, Mn2+, K+
5. (3E)-2-oxohex-3-enedioate + H+ => (2Z)-2-hydroxypenta-2,4-dienoate + CO2 (EC 4.1.1.77; 4.1.1.77-RXN)
   enzyme: 2-oxo-3-hexenedioate decarboxylase [Comamonas testosteroni], encoded by cnbF (Q38M37)
   enzyme: 2-oxo-3-hexenedioate decarboxylase [Pseudomonas putida], encoded by xylI (P49155)
   enzyme: 2-oxo-3-hexenedioate decarboxylase, gene not recorded; cofactors: Mg2+; inhibited by Fe2+, Mn2+, tiron, N-ethylmaleimide, iodoacetate, ferricyanide, p-chloromercuribenzoate, Co2+
   enzyme: 2-oxo-3-hexenedioate decarboxylase [Paenibacillus sp. JJ-1b], encoded by praD (C4TP06)
   enzyme: 2-oxo-3-hexenedioate decarboxylase [Pseudomonas fluorescens], encoded by nbaG (Q83V28)
   enzyme: 2-oxo-3-hexenedioate decarboxylase [Pseudomonas sp. AP3], encoded by amnE (Q9KWS3); cofactors: Mg2+, Mn2+; inhibited by Ag+, Fe2+, Fe3+, Cu2+

Genes (8): praC, cnbG, xylH, cnbF, xylI, praD, nbaG, amnE
